Text mining of the figure suggests these Homo sapiens genes: MIA, ADAMTS13, CAPS

Caption: Diagnostic algorithm for thrombotic microangiopathies. Thrombocytopenia and Coombs-negative anaemia suggest for a diagnosis of thrombotic microangiopathy. Thrombotic microangiopathy is divided in primary and secondary. The first includes a spectrum of entities like thrombocytopenic purpura, haemolytic uraemic syndrome, and complement-mediated thrombotic microangiopathy. The main characteristics of thrombocytopenic purpura is ADAMTS13 reduction or deficiency and neurological syndrome. In haemolytic uraemic syndrome, the prominent organ injury is renal and ADAMTS13 activity is normal. Typical haemolytic uraemic syndrome is caused from enteric bacterial infection (Escherichia coli) that produces Shigatoxin that damages endothelial cells. More rarely, there are thrombotic microangiopathies cases with normal ADAMTS13 activity and in the absence of Shiga toxin-producing organisms or enteric symptoms. This group is referred to complement-mediated thrombotic microangiopathy (or atypical haemolytic uraemic syndrome) due to the dysregulation of the alternate complement pathway leading to complement overactivation and consequent endothelial damage. Secondary thrombotic microangiopathies are caused by other underlying conditions, such as infections, autoimmune disease, or medical treatment. ADAMTS13, a disintegrin and metalloprotease with thrombospondin type 1 motifs, member 13; CFH, complement factor H; cTMA, complement-mediated thrombotic microangiopathy; GI, gastrointestinal; HUS, haemolytic uraemic syndrome; TMA, thrombotic microangiopathy; TTP, thrombotic thrombocytopenic purpura.
Paper: Complement inhibition for the treatment of COVID-19 triggered thrombotic microangiopathy with cardiac failure: a case report. Didar Utebay, et al. Eur Heart J Case Rep. 2021 Oct;5(10):ytab386. PMC8515174, F2
Pathway figure: Complement inhibition for the treatment of COVID-19 triggered thrombotic microangiopathy with cardiac failure: a case report
